Organism: Homo sapiens
Source: DisGeNet, disease

Members (3):
1. CSTB, PRICKLE1, SCARB2

Category: Unverricht-Lundborg Syndrome